1,6-dihydro-beta-NAD (cpd32619) in ModelSEED biochemistry

formula C21H27N7O14P2, charge -2, mass 663.43; SMILES NC(=O)C1=CN([C@@H]2O[C@H](COP(=O)([O-])OP(=O)([O-])OC[C@H]3O[C@@H](n4cnc5c(N)ncnc54)[C@H](O)[C@@H]3O)[C@@H](O)[C@H]2O)CC=C1; InChIKey QVQHBKNZCMZBKP-NNYOXOHSSA-L

Synonyms: 6-dihydro-beta-nicotinamide adenine dinucleotide; 6-dihydro-nicotinamide adenine dinucleotide; 6DHNAD

MetaCyc CPD-18087; ChEBI 88140

Formed in:
- NADH <=> 1,6-dihydro-beta-NAD (rxn40753)
- NAD + Donor-H2 <=> H+ + Acceptor + 1,6-dihydro-beta-NAD (rxn48095)
Consumed in:
- O2 + H+ + 1,6-dihydro-beta-NAD => NAD + H2O2 (rxn48038)